EC 4.2.2.11: guluronate-specific alginate lyase (BRENDA) (part 3 of 6)

Inhibitors (-) (continued):
- p-chloromercuribenzoate; Sphingobacterium multivorum [Takeuchi 1997]
- SDS (1 mM, 23% of initial activity); Vibrio sp. W13 [Yu 2018]
- SDS (1 mM, 29% of initial activity); Wenyingzhuangia fucanilytica [Pei 2019]
- SDS (10 mM SDS causes complete loss of activity whereas the ordered beta-structure is created); Pseudomonas sp. [Miyazaki 2001]
- Sr2+ (2 mM, 70% residual activity); Aspergillus oryzae [Singh 2011]
- trinitrobenzene sulfonic acid; Sphingobacterium multivorum [Takeuchi 1997]
- Triton X-100 (slightly activating at 0.001%, slightly inhibitory at 0.01%); Saccharophagus sp. Myt-1 [Sakatoku 2013]
- Urea (36% inhibition in the presence of 8 M urea); Bacillus sp. (in: Bacteria) [Nakagawa 1998]
- Urea (8 M urea causes apparent retention of approximately 50% of enzyme activity); Pseudomonas sp. [Miyazaki 2001]
- Urea (enzyme preincubated in the presence of 6 M urea, dialyzed and assayed normally retains 90% activity, but if the enzyme is preincubated and assayed in the presence of 6 M urea no activity is measured); Corynebacterium sp. [Matsubara 1998a]
- Zn2+; Stenotrophomonas maltophilia, Saccharophagus degradans [Lee 2012, Kim 2012b]
- Zn2+ (1 mM, 25% of initial activity); Wenyingzhuangia fucanilytica [Pei 2019]
- Zn2+ (1 mM, 32% residual activity); Microbulbifer sp. ALW1 [Zhu 2016]
- Zn2+ (1 mM, 42% residual activity); Vibrio sp. [Wang 2013]
- Zn2+ (1 mM, 57% of initial activity); Vibrio sp. NJ-04 [Zhu 2018a]
- Zn2+ (1 mM, 66% of initial activity); Vibrio sp. W13 [Zhu 2015]
- Zn2+ (1 mM, 91% of initial activity); Isoptericola halotolerans [Zhu 2018b]
- Zn2+ (1 mM, about 30% of initial activity); Vibrio splendidus [Badur 2015]
- Zn2+ (46.7% residual activity at 1 mM); Flammeovirga sp. NJ-04 [Zhu 2019]
- Zn2+ (5 mM, almost complete inhibition); Flavobacterium sp. [Huang 2013]
- Zn2+ (50 mM, isoform A 10%, isoform B 14%, isoform C 12% of initial activity); Pseudomonas fluorescens [Li 2011a]
- ZnCl2 (58% inhibition at 1 mM); Vibrio sp. [Wang 2013]
- ZnCl2 (slightly inhibitory, percentage of inhibition is dependent on substrate); Alteromonas sp. [Iwamoto 2001]

KM:
- KM value for sodium alginate is 21.5 mg/ml; Aspergillus oryzae [Singh 2011]
- KM-value for alpha-L-guluronosyl linkage in alginate, 1.086 mg/ml, for poly(alpha-L-guluronic acid), 0.465 mg/ml at pH 8.5, 50°C; Pseudoalteromonas sp. [Li 2011c]
- Michaelis-Menten kinetics, overview; Flavobacterium sp. [Huang 2013]
- dimeric AlyA5 shows two-phase kinetics with alginate, overview; Zobellia galactanivorans [Thomas 2013]
- kinetics, overview; Saccharophagus degradans [Kim 2012b]
- 0.0026 mM for acetylated alginate (pH 7.1, 25°C); Pseudomonas aeruginosa [Farrell 2012]
- 0.005 mM for acetylated poly-(beta-(1->4)-D-mannuronan) (pH 7.1, 25°C); Pseudomonas aeruginosa [Farrell 2012]
- 0.0101 mM for sodium alginate (pH 7.5, 30°C, mutant Q149A); Saccharophagus degradans [Park 2014]
- 0.011 mM for alginate (pH 7.1, 25°C); Pseudomonas aeruginosa [Farrell 2012]
- 0.0121 mM for sodium alginate (pH 7.5, 30°C, mutant R260A); Saccharophagus degradans [Park 2014]
- 0.013 mM for poly-(beta-(1->4)-D-mannuronan) (pH 7.1, 25°C); Pseudomonas aeruginosa [Farrell 2012]
- 0.0216 mM for sodium alginate (pH 7.5, 30°C, H415A); Saccharophagus degradans [Park 2014]
- 0.0223 mM for sodium alginate (pH 7.5, 30°C, wild-type enzyme); Saccharophagus degradans [Park 2014]
- 0.0237 mM for alginate (pH 8.5, 40°C); Wenyingzhuangia fucanilytica [Pei 2019]
- 0.0311 mM for sodium alginate (pH 7.5, 30°C, mutant R438A); Saccharophagus degradans [Park 2014]
- 0.06 mM for alginate (pH 7.5, 25°C); Vibrio splendidus [Badur 2015]
- 0.077 mM for saturated deca((1-4)-alpha-L-guluronan) (pH 7.0, 50 mM phosphate buffer); Corynebacterium sp. [Matsubara 1998b]
- 0.0916 mM for sodium alginate (pH 7.5, 30°C, mutant H202L); Saccharophagus degradans [Park 2014]
- 0.099 mM for saturated hepta((1-4)-alpha-L-guluronan) (pH 7.0, 50 mM phosphate buffer); Corynebacterium sp. [Matsubara 1998b]
- 0.11 mM for saturated hexa((1-4)-alpha-L-guluronan) (pH 7.0, 50 mM phosphate buffer); Corynebacterium sp. [Matsubara 1998b]
- 0.123 mM for alginate (pH 7.5, 25°C); Vibrio splendidus [Badur 2015]
- 0.192 mM for saturated hepta((1-4)-alpha-L-guluronan) (pH 8.5, 30 °C, 100 mM glycine in 0.1 N NaCl and 0.1 N NaOH); Alteromonas sp. [Iwamoto 2001]
- 0.226 mM for saturated hexa((1-4)-alpha-L-guluronan) (pH 8.5, 30 °C, 100 mM glycine in 0.1 N NaCl and 0.1 N NaOH); Alteromonas sp. [Iwamoto 2001]
- 0.232 mM for saturated penta((1-4)-alpha-L-guluronan) (pH 8.5, 30 °C, 100 mM glycine in 0.1 N NaCl and 0.1 N NaOH); Alteromonas sp. [Iwamoto 2001]
- 0.24 mM for poly(alpha-(1,4)-L-guluronate) (pH 8.0, 40°C); Vibrio sp. NJ-04 [Zhu 2018a]
- 0.3 mM for saturated penta((1-4)-alpha-L-guluronan) (pH 7.0, 50 mM phosphate buffer); Corynebacterium sp. [Matsubara 1998b]
- 0.49 mM for alginate (pH 8.0, 40°C); Vibrio sp. NJ-04 [Zhu 2018a]
- 0.69 mM for poly(alpha-(1->4)-L-guluronic acid) (at pH 8.0 and 40°C); Flammeovirga sp. NJ-04 [Zhu 2019]
- 0.86 mM for poly(beta-(1,4)-D-mannuronate) (pH 8.0, 40°C); Vibrio sp. NJ-04 [Zhu 2018a]
- 0.92 mM for poly(beta-(1->4)-D-mannuronic acid/alpha-(1->4)-L-guluronic acid) (at pH 8.0 and 40°C); Flammeovirga sp. NJ-04 [Zhu 2019]
- 1.28 mM for sodium alginate (at pH 8.0 and 40°C); Flammeovirga sp. NJ-04 [Zhu 2019]
- 1.39 mM for alginate (truncated protein lacking both the CBM16 and CBM32 domains, pH 7.0, 23°C); Persicobacter sp. CCB-QB2 [Sim 2017]
- 1.46 mM for alginate (truncated protein lacking the CBM16 domain, pH 7.0, 23°C); Persicobacter sp. CCB-QB2 [Sim 2017]
- 1.753 mM for sodium alginate (with L-guluronate content of 66.7%, pH 7.5, 30°C, recombinant enzyme); Zobellia galactanivorans [Thomas 2013]
- 2.06 mM for poly(beta-(1->4)-D-mannuronic acid) (at pH 8.0 and 40°C); Flammeovirga sp. NJ-04 [Zhu 2019]
- 2.42 mM for alginate (wild-type, pH 7.0, 23°C); Persicobacter sp. CCB-QB2 [Sim 2017]
- 3.087 mM for sodium alginate (with L-guluronate content of 52.6%, pH 7.5, 30°C, recombinant enzyme); Zobellia galactanivorans [Thomas 2013]
- 3.2 mM for poly(alpha-(1,4)-L-guluronate) (pH 7.5, 55°C); Isoptericola halotolerans [Zhu 2018b]
- 4.25 mM for saturated tetra((1-4)-alpha-L-guluronan) (pH 8.5, 30 °C, 100 mM glycine in 0.1 N NaCl and 0.1 N NaOH); Alteromonas sp. [Iwamoto 2001]
- 5.6 mM for alginate (pH 7.5, 55°C); Isoptericola halotolerans [Zhu 2018b]
- 6.18 mM for sodium alginate (with L-guluronate content of 33.3%, pH 7.5, 30°C, recombinant enzyme); Zobellia galactanivorans [Thomas 2013]
- 6.7 mM for poly(beta-(1,4)-D-mannuronate) (pH 7.5, 55°C); Isoptericola halotolerans [Zhu 2018b]
- for alginate (Km value 0.26 mg/ml, pH 7.0, 30°C); Isoptericola halotolerans [Dou 2013]
- for alginate (Km value 0.67 mg/ml, pH 8.0, 30°C); Vibrio sp. W13 [Zhu 2015]
- for alginate (Km value 1.03 ml/mg/s, pH 7.0, 45°C); Microbulbifer sp. ALW1 [Zhu 2016]
- for alginate (Km value 3.33 mg/ml, pH 8.5, 30°C); Flavobacterium sp. [Huang 2013]
- for poly(alpha-(1,4)-L-guluronate) (Km value 1.04 mg/ml, pH 8.0, 30°C); Vibrio sp. W13 [Zhu 2015]
- for poly(beta-(1,4)-D-mannuronate) (Km value 6.9 mg/ml, pH 8.0, 30°C); Vibrio sp. W13 [Zhu 2015]
- for poly(beta-(1,4)-D-mannuronate/alpha-(1,4)-L-guluronate) (Km value 0.50 mg/ml, pH 8.0, 30°C); Vibrio sp. W13 [Zhu 2015]

kcat:
- 0.0149 s-1 for sodium alginate (pH 7.5, 30°C, mutant R260A); Saccharophagus degradans [Park 2014]
- 0.0156 s-1 for sodium alginate (pH 7.5, 30°C, mutant Q149A); Saccharophagus degradans [Park 2014]
- 0.018 s-1 for sodium alginate (pH 7.5, 30°C, mutant R438A); Saccharophagus degradans [Park 2014]
- 0.057 s-1 for sodium alginate (pH 7.5, 30°C, H415A); Saccharophagus degradans [Park 2014]
- 1.2 s-1 for acetylated alginate (pH 7.1, 25°C); Pseudomonas aeruginosa [Farrell 2012]
- 1.48 s-1 for poly(beta-(1->4)-D-mannuronic acid) (at pH 8.0 and 40°C); Flammeovirga sp. NJ-04 [Zhu 2019]
- 1.5 s-1 for acetylated poly-(beta-(1->4)-D-mannuronan) (pH 7.1, 25°C); Pseudomonas aeruginosa [Farrell 2012]
- 10.4 s-1 for alginate (truncated protein lacking the CBM16 domain, pH 7.0, 23°C); Persicobacter sp. CCB-QB2 [Sim 2017]
- 10.9 s-1 for sodium alginate (pH 7.5, 30°C, mutant H202L); Saccharophagus degradans [Park 2014]
- 12.66 s-1 for sodium alginate (with L-guluronate content of 66.7%, pH 7.5, 30°C, recombinant enzyme); Zobellia galactanivorans [Thomas 2013]
- 17.89 s-1 for sodium alginate (with L-guluronate content of 52.6%, pH 7.5, 30°C, recombinant enzyme); Zobellia galactanivorans [Thomas 2013]
- 19.51 s-1 for sodium alginate (with L-guluronate content of 33.3%, pH 7.5, 30°C, recombinant enzyme); Zobellia galactanivorans [Thomas 2013]
- 2.22 s-1 for sodium alginate (at pH 8.0 and 40°C); Flammeovirga sp. NJ-04 [Zhu 2019]
- 2.73 s-1 for poly(beta-(1->4)-D-mannuronic acid/alpha-(1->4)-L-guluronic acid) (at pH 8.0 and 40°C); Flammeovirga sp. NJ-04 [Zhu 2019]
- 24.8 s-1 for poly(alpha-(1,4)-L-guluronate) (pH 7.5, 55°C); Isoptericola halotolerans [Zhu 2018b]
- 26.9 s-1 for poly(beta-(1,4)-D-mannuronate) (pH 7.5, 55°C); Isoptericola halotolerans [Zhu 2018b]
- 27.94 s-1 for alginate (pH 8.5, 40°C); Wenyingzhuangia fucanilytica [Pei 2019]
- 29 s-1 for poly(alpha-(1,4)-L-guluronate) (pH 8.0, 40°C); Vibrio sp. NJ-04 [Zhu 2018a]
- 3.33 s-1 for poly(alpha-(1->4)-L-guluronic acid) (at pH 8.0 and 40°C); Flammeovirga sp. NJ-04 [Zhu 2019]
- 32 s-1 for alginate (pH 7.1, 25°C); Pseudomonas aeruginosa [Farrell 2012]
- 32 s-1 for poly-(beta-(1->4)-D-mannuronan) (pH 7.1, 25°C); Pseudomonas aeruginosa [Farrell 2012]
- 32.2 s-1 for alginate (wild-type, pH 7.0, 23°C); Persicobacter sp. CCB-QB2 [Sim 2017]
- 4.5 s-1 for alginate (pH 8.0, 20°C); Vibrio splendidus [Badur 2015]
- 45.9 s-1 for alginate (pH 7.5, 55°C); Isoptericola halotolerans [Zhu 2018b]
- 56.9 s-1 for sodium alginate (pH 7.5, 30°C, wild-type enzyme); Saccharophagus degradans [Park 2014]
- 59 s-1 for alginate (pH 8.0, 40°C); Vibrio sp. NJ-04 [Zhu 2018a]
- 69.4 s-1 for alginate (pH 7.0, 45°C); Microbulbifer sp. ALW1 [Zhu 2016]
- 7.1 s-1 for alginate (pH 8.0, 20°C); Vibrio splendidus [Badur 2015]
- 77 s-1 for poly(beta-(1,4)-D-mannuronate) (pH 8.0, 40°C); Vibrio sp. NJ-04 [Zhu 2018a]
- 872.8 s-1 for sodium alginate (recombinant His-tagged enzyme, pH 8.5, 45°C); Flavobacterium sp. [Huang 2013]
- 873-999 s-1 for alginate (pH 8.5, 30°C); Flavobacterium sp. [Huang 2013]
- 9.24 s-1 for alginate (truncated protein lacking both the CBM16 and CBM32 domains, pH 7.0, 23°C); Persicobacter sp. CCB-QB2 [Sim 2017]

kcat/KM:
- 0.58 mM-1 s-1 for sodium alginate (pH 7.5, 30°C, mutant R438A); Saccharophagus degradans [Park 2014]
- 1.3 mM-1 s-1 for sodium alginate (pH 7.5, 30°C, mutant R260A); Saccharophagus degradans [Park 2014]
- 1.6 mM-1 s-1 for sodium alginate (pH 7.5, 30°C, mutant Q149A); Saccharophagus degradans [Park 2014]
- 11.81 mM-1 s-1 for alginate (pH 8.5, 40°C); Wenyingzhuangia fucanilytica [Pei 2019]
- 120 mM-1 s-1 for sodium alginate (pH 7.5, 30°C, mutant H202L); Saccharophagus degradans [Park 2014]
- 120.4 mM-1 s-1 for alginate (pH 8.0, 40°C); Vibrio sp. NJ-04 [Zhu 2018a]
- 120.8 mM-1 s-1 for poly(alpha-(1,4)-L-guluronate) (pH 8.0, 40°C); Vibrio sp. NJ-04 [Zhu 2018a]
- 13.3 mM-1 s-1 for alginate (wild-type, pH 7.0, 23°C); Persicobacter sp. CCB-QB2 [Sim 2017]
- 2.6 mM-1 s-1 for sodium alginate (pH 7.5, 30°C, H415A); Saccharophagus degradans [Park 2014]
- 2500 mM-1 s-1 for poly-(beta-(1->4)-D-mannuronan) (pH 7.1, 25°C); Pseudomonas aeruginosa [Farrell 2012]
- 2570 mM-1 s-1 for sodium alginate (pH 7.5, 30°C, wild-type enzyme); Saccharophagus degradans [Park 2014]
- 3.16 mM-1 s-1 for sodium alginate (with L-guluronate content of 33.3%, pH 7.5, 30°C, recombinant enzyme); Zobellia galactanivorans [Thomas 2013]
- 300 mM-1 s-1 for acetylated poly-(beta-(1->4)-D-mannuronan) (pH 7.1, 25°C); Pseudomonas aeruginosa [Farrell 2012]
- 3100 mM-1 s-1 for alginate (pH 7.1, 25°C); Pseudomonas aeruginosa [Farrell 2012]
- 4 mM-1 s-1 for poly(beta-(1,4)-D-mannuronate) (pH 7.5, 55°C); Isoptericola halotolerans [Zhu 2018b]
- 5.79 mM-1 s-1 for sodium alginate (with L-guluronate content of 52.6%, pH 7.5, 30°C, recombinant enzyme); Zobellia galactanivorans [Thomas 2013]
- 500 mM-1 s-1 for acetylated alginate (pH 7.1, 25°C); Pseudomonas aeruginosa [Farrell 2012]
- 6.64 mM-1 s-1 for alginate (truncated protein lacking both the CBM16 and CBM32 domains, pH 7.0, 23°C); Persicobacter sp. CCB-QB2 [Sim 2017]
- 7.12 mM-1 s-1 for alginate (truncated protein lacking the CBM16 domain, pH 7.0, 23°C); Persicobacter sp. CCB-QB2 [Sim 2017]
- 7.22 mM-1 s-1 for sodium alginate (with L-guluronate content of 66.7%, pH 7.5, 30°C, recombinant enzyme); Zobellia galactanivorans [Thomas 2013]
- 7.6 mM-1 s-1 for poly(alpha-(1,4)-L-guluronate) (pH 7.5, 55°C); Isoptericola halotolerans [Zhu 2018b]
- 8.2 mM-1 s-1 for alginate (pH 7.5, 55°C); Isoptericola halotolerans [Zhu 2018b]
- 89.5 mM-1 s-1 for poly(beta-(1,4)-D-mannuronate) (pH 8.0, 40°C); Vibrio sp. NJ-04 [Zhu 2018a]
- for alginate (kcat/Km value 26 ml/mg/s, pH 8.5, 30°C); Flavobacterium sp. [Huang 2013]
- for alginate (kcat/Km value 67.4 mg/ml, pH 7.0, 45°C); Microbulbifer sp. ALW1 [Zhu 2016]

Specific activity:
- 1.14 µmol/min/mg (wild-type, pH 7.5, 30°C); Agrobacterium tumefaciens [Ochiai 2010]
- 1.54 µmol/min/mg (pH 5.0, 40°C); Lambis sp. AAB-2014 [SilChenko 2013]
- 1.98 µmol/min/mg (wild-type enzyme, pH 7.0, 50°C, substrate alginate); Saccharophagus degradans [Kim 2012b]
- 12.31 µmol/min/mg (substrate poly(beta-1,4-D-mannuronate), pH 7.0, 30°C); Vibrio sp. W13 [Yu 2018]
- 1401 µmol/min/mg (pH 7.5, 30°C); Vibrio sp. [Uchimura 2010]
- 2043 µmol/min/mg (substrate poly(beta-(1,4)-D-mannuronate), pH 7.0, 40°C); Vibrio sp. NJ-04 [Zhu 2018a]
- 21.14 µmol/min/mg (substrate alginate, pH 7.0, 30°C); Vibrio sp. W13 [Yu 2018]
- 21.48 µmol/min/mg (substrate poly(beta-(1,4)-D-mannuronate), pH 8.0, 35°C); Wenyingzhuangia fucanilytica [Pei 2019]
- 2152 µmol/min/mg (pH 7.0, 38°C); Vibrio sp. [Wang 2013]
- 2152 µmol/min/mg (purified enzyme, pH 7.0, 38°C); Vibrio sp. [Wang 2013]
- 23.34 µmol/min/mg (substrate alginate, pH 8.0, 35°C); Wenyingzhuangia fucanilytica [Pei 2019]
- 233 µmol/min/mg (isoform C, substrate sodium alginate, pH 7.0, 30°C); Pseudomonas fluorescens [Li 2011a]
- 2416 µmol/min/mg (substrate alginate, pH 7.0, 40°C); Vibrio sp. NJ-04 [Zhu 2018a]
- 2490 µmol/min/mg (30°C, pH 8.0); Haliotis discus hannai [Inoue 2011]
- 264 µmol/min/mg (substrate alginate, truncated protein consisting of the catalytic module, pH 6.0, 40°C); Flammeovirga sp. MY04 [Han 2016]
- 265.4 µmol/min/mg (purified recombinant His-tagged enzyme, pH 8.5, 45°C); Flavobacterium sp. [Huang 2013]
- 27.03 µmol/min/mg (substrate poly(beta-(1,4)-D-mannuronate), pH 8.0, 35°C); Wenyingzhuangia fucanilytica [Pei 2019]
- 330 µmol/min/mg (isoform B, substrate poly(alpha-L-guluronate), pH 7.0, 30°C); Pseudomonas fluorescens [Li 2011a]
- 3359 µmol/min/mg (substrate poly(alpha-(1,4)-L-guluronate), pH 7.0, 40°C); Vibrio sp. NJ-04 [Zhu 2018a]
- 390 µmol/min/mg (isoform A, substrate poly(alpha-L-guluronate), pH 7.0, 30°C); Pseudomonas fluorescens [Li 2011a]
- 41.4 µmol/min/mg (purified recombinant His-tagged enzyme, pH 7.0, 50°C, substrate alginate); Saccharophagus degradans [Kim 2012b]
- 457 µmol/min/mg (pH 8.0, 30°C); Vibrio sp. W13 [Zhu 2015]
- 46 µmol/min/mg (purified recombinant His-tagged enzyme, substrate poly(alpha-L-guluronate), pH 7.0, 50°C); Saccharophagus degradans [Kim 2012b]
- 467 µmol/min/mg (isoform B, substrate sodium alginate, pH 7.0, 30°C); Pseudomonas fluorescens [Li 2011a]
- 4803 µmol/min/mg (pH 8.5, 50°C); Pseudoalteromonas sp. [Li 2011c]
- 620 µmol/min/mg (substrate alginate, wild-type, pH 6.0, 40°C); Flammeovirga sp. MY04 [Han 2016]
- 653 µmol/min/mg (isoform A, substrate sodium alginate, pH 7.0, 30°C); Pseudomonas fluorescens [Li 2011a]
- 67 µmol/min/mg (pH 6.5, 35°C); Aspergillus oryzae [Singh 2011]
- 7.43 µmol/min/mg (substrate poly(alpha-1,4-L-guluronate), pH 7.0, 30°C); Vibrio sp. W13 [Yu 2018]
- 765 µmol/min/mg (substrate poly(alpha-L-guluronic acid), 22°C, pH 7.5); Klebsiella pneumoniae [Tondervik 2010]
- 7658 µmol/min/mg (substrate poly(beta-(1,4)-D-mannuronate), pH 7.5, 55°C); Isoptericola halotolerans [Zhu 2018b]
- 7985 µmol/min/mg (substrate alginate, pH 7.5, 55°C); Isoptericola halotolerans [Zhu 2018b]
- 8409 µmol/min/mg (pH 7.0, 30°C); Isoptericola halotolerans [Dou 2013]
- 8409 µmol/min/mg (purified native enzyme, pH 7.0, 50°C); Isoptericola halotolerans [Dou 2013]
- 8643 µmol/min/mg (substrate poly(alpha-(1,4)-L-guluronate), pH 7.5, 55°C); Isoptericola halotolerans [Zhu 2018b]

Function:
- secondary structure comparison of AlyA5 and AlyA1PL7; Zobellia galactanivorans [Thomas 2013]
- evolution (Alg2A belongs to the polysaccharide lyase family 7, but has a different endolytic reaction mode from other alginate lyases from polysaccharide lyase family 7 owing to high yields of penta-, hex-, and hepta-saccharides in the hydrolysis products of Alg2A, overview); Flavobacterium sp. [Huang 2013]
- evolution (AlyA1PL7 is an endolytic guluronate lyase and belongs to the PL7 family, subfamily 1, the genome of Zobellia galactanivorans contains seven putative alginate lyase genes, five of which are localized within two clusters comprising additional carbohydrate-related genes, phylogenetic analysis. Despite a common jelly roll-fold, these striking differences of the mode of action are explained by a distinct active site topology, an open cleft in AlyA1PL7, whereas AlyA5 displays a pocket topology due to the presence of additional loops partially obstructing the catalytic groove. In contrast to PL7 alginate lyases from terrestrial bacteria, both enzymes proceed according to a calcium-dependent mechanism); Zobellia galactanivorans [Thomas 2013]
- evolution (AlyA5 belongs to the PL7 family, subfamily 5, the genome of Zobellia galactanivorans contains seven putative alginate lyase genes, five of which are localized within two clusters comprising additional carbohydrate-related genes, phylogenetic analysis. Despite a common jelly roll-fold, these striking differences of the mode of action are explained by a distinct active site topology, an open cleft in AlyA1PL7, whereas AlyA5 displays a pocket topology due to the presence of additional loops partially obstructing the catalytic groove. In contrast to PL7 alginate lyases from terrestrial bacteria, both enzymes proceed according to a calcium-dependent mechanism); Zobellia galactanivorans [Thomas 2013]
- evolution (the enzyme belongs to the polysaccharide lyase PL7 family. Structure and beta-elimination mechanism for glycolytic bond cleavage by Alg17c are similar to those observed for family 15 polysaccharide lyases and other lyases, evolutionary relationships and structure-based hierarchy in the classification, overview); Saccharophagus degradans [Park 2014]
- evolution (the enzyme belongs to the the PL-17 family); Saccharophagus degradans [Kim 2012a]
- evolution (the enzyme belongs to the to the polysaccharide lyase-7 family); Saccharophagus degradans [Kim 2012b]
- evolution (the enzyme contains the conserved amino acid sequences RTELREM, QIH, and YFKAGVYNQ of the polysaccharide lyase family 7); Saccharophagus sp. Myt-1 [Sakatoku 2013]
- physiological function (alginate lyase consists of three domains, i.e. a carbohydrate-binding domain, a family 32 CBM domain, and an alginate lyase domain belonging to polysaccharide lyase family 7 (PL7). The CBM32 domain does not contribute to enhancing AlyQ's activity under the assayed conditions but can bind to cleaved but not intact alginate. The CBM32 and catalytic domains do not interact with one another. The CBM32 domain contains a conserved Arg that may bind to the carboxyl group of alginate. The catalytic domain shares a conserved substrate-binding groove, and the presence of two negatively charged Asp residues may dictate substrate specificity especially at subsite +1); Persicobacter sp. CCB-QB2 [Sim 2017]
- physiological function (deletion of the noncatalytic region of Aly1 causes weak changes of biochemical characteristics but increases the degradation proportions of small size-defined saturated M-enriched oligosaccharide substrates and unsaturated tetrasaccharide fractions without any size changes of degradable oligosaccharides); Flammeovirga sp. MY04 [Cheng 2017]
- physiological function (knockout mutant shows growth rates similar to wild-type in MB medium, but grows very slowly in the ASW liquid medium supplemented with 0.3% alginate); Pseudoalteromonas atlantica [Matsushima 2010]

Localisation:
- extracellular; Klebsiella aerogenes, Corynebacterium sp., Klebsiella pneumoniae, Vibrio harveyi, Vibrio sp., Pseudoalteromonas elyakovii, Pseudoalteromonas atlantica, Pseudomonas sp., Pseudoalteromonas sp., Microbulbifer sp. 6532A, Microbulbifer sp. ALW1 [Boyd 1977, Matsubara 1998a, Matsubara 1998b, Ostgaard 1993, Wong 2000, Matsushima 2010, Li 2011b, Li 2011c, Wang 2013, Ravanal 2017, Zhu 2016]
- intracellular; Vibrio sp. [Uchimura 2010]
- intracellular (most of the alginate lyase activity is intracellular); Klebsiella aerogenes [Lange 1989]
- soluble; Cobetia sp. NAP1 [Yagi 2016]

Source tissue:
- commercial preparation; Sphingobacterium multivorum [Manns 2016]
- culture fluid; Vibrio sp. [Wang 2013]
- liver; Lambis sp. AAB-2014 [SilChenko 2013]
- pancreas; Lambis sp. AAB-2014 [SilChenko 2013]

References:
[Nakagawa 1998] Nakagawa, A.; Ozaki, T.; Chubachi, K.; Hosoyama, T.; Okubo, T.; Iyobe, S.; Suzuki, T. An effective method for isolating alginate lyase-producing Bacillus sp. ATB-1015 strain and purification and characterization of the lyase (1998), J. Appl. Microbiol., 84, 328-335.
[Boyd 1977] Boyd, J.; Turvey, J.R. Isolation of poly-alpha-L-guluronate lyase from Klebsiella aerogenes (1977), Carbohydr. Res., 57, 163-171.
[Lange 1989] Lange, B.; Wingender, J.; Winkler, U.K. Isolation and characterization of an alginate lyase from Klebsiella aerogenes (1989), Arch. Microbiol., 152, 302-308.
[Takeuchi 1997] Takeuchi, T.; Nibu, Y.; Murata, K.; Kusakabe, I. Purification and characterization of endo poly (alpha-L-guluronate) lyase in the enzyme system from Flavobacterium multivorum (1997), Food Sci. Technol. Int., 3, 22-26.
[Matsubara 1998a] Matsubara, Y.; Kawada, R.; Iwasaki, K.; Oda, T.; Muramatsu, T. Extracellular poly(alpha-L-guluronate)lyase from Corynebacterium sp.: purification, characteristics, and conformational properties (1998), J. Protein Chem., 17, 29-36.
[Matsubara 1998b] Matsubara, Y.; Iwasaki, K.I.; Muramatsu, T. Action of poly(alpha-L-guluronate) lyase from Corynebacterium sp. ALY-1 strain on saturated oligoguluronates (1998), Biosci. Biotechnol. Biochem., 62, 1055-1060.
[Ostgaard 1993] Ostgaard, K.; Knutsen, S.H.; Dyrset, N.; Aasen, I.M. Production and characterization of guluronate lyase from Klebsiella pneumoniae for applications in seaweed biotechnology (1993), Enzyme Microb. Technol., 15, 756-763.
[Wong 2000] Wong, T.Y.; Preston, L.A.; Schiller, N.L. Alginate lyase: review of major sources and enzyme characteristics, structure-function analysis, biological roles, and applications (2000), Annu. Rev. Microbiol., 54, 289-340.
[Iwamoto 2001] Iwamoto, Y.; Araki, R.; Iriyama, K.; Oda, T.; Fukuda, H.; Hayashida, S.; Muramatsu, T. Purification and characterization of bifunctional alginate lyase from Alteromonas sp. strain no. 272 and its action on saturated oligomeric substrates (2001), Biosci. Biotechnol. Biochem., 65, 133-142.
[Miyazaki 2001] Miyazaki, M.; Obata, J.; Iwamoto, Y.; Oda, T.; Muramatsu, T. Calcium-sensitive extracellular poly(alpha-L-guluronate) lyase from a marine bacterium Pseudomonas sp. strain F6: Purification and some properties (2001), Fish. Sci., 67, 956-964.
[Matsushima 2010] Matsushima, R.; Danno, H.; Uchida, M.; Ishihara, K.; Suzuki, T.; Kaneniwa, M.; Ohtsubo, Y.; Nagata, Y.; Tsuda, M. Analysis of extracellular alginate lyase and its gene from a marine bacterial strain, Pseudoalteromonas atlantica AR06 (2010), Appl. Microbiol. Biotechnol., 86, 567-576.
[Ochiai 2010] Ochiai, A.; Yamasaki, M.; Mikami, B.; Hashimoto, W.; Murata, K. Crystal structure of exotype alginate lyase Atu3025 from Agrobacterium tumefaciens (2010), J. Biol. Chem., 285, 24519-24528.
[Uchimura 2010] Uchimura, K.; Miyazaki, M.; Nogi, Y.; Kobayashi, T.; Horikoshi, K. Cloning and sequencing of alginate lyase genes from deep-sea strains of Vibrio and Agarivorans and characterization of a new Vibrio enzyme (2010), Mar. Biotechnol., 12, 526-533.
[Inoue 2011] Inoue, A.; Mashino, C.; Kodama, T.; Ojima, T. Protoplast preparation from Laminaria japonica with recombinant alginate lyase and cellulase (2011), Mar. Biotechnol., 13, 256-263.
[Li 2011a] Li, L.; Jiang, X.; Guan, H.; Wang, P.; Guo, H. Three alginate lyases from marine bacterium Pseudomonas fluorescens HZJ216: Purification and characterization (2011), Appl. Biochem. Biotechnol., 164, 305-317.
[Li 2011b] Li, L.; Jiang, X.; Guan, H.; Wang, P. Preparation, purification and characterization of alginate oligosaccharides degraded by alginate lyase from Pseudomonas sp. HZJ 216 (2011), Carbohydr. Res., 346, 794-800.
[Singh 2011] Singh, R.; Gupta, V.; Kumari, P.; Kumar, M.; Reddy, C.; Prasad, K.; Jha, B. Purification and partial characterization of an extracellular alginate lyase from Aspergillus oryzae isolated from brown seaweed (2011), J. Appl. Phycol., 23, 755-762.
[Tondervik 2010] Tondervik, A.; Klinkenberg, G.; Aarstad, O.; Drablos, F.; Ertesvag, H.; Ellingsen, T.; Skjak-Brak, G.; Valla, S.; Sletta, H. Isolation of mutant alginate lyases with cleavage specificity for Di-guluronic acid linkages (2010), J. Biol. Chem., 285, 35284-35292.
[Li 2011c] Li, J.; Dong, S.; Song, J.; Li, C.; Chen, X.; Xie, B.; Zhang, Y. Purification and characterization of a bifunctional alginate lyase from Pseudoalteromonas sp. SM0524 (2011), Mar. Drugs, 9, 109-123.
[Kim 2012a] Kim, H.T.; Chung, J.H.; Wang, D.; Lee, J.; Woo, H.C.; Choi, I.G.; Kim, K.H. Depolymerization of alginate into a monomeric sugar acid using Alg17C, an exo-oligoalginate lyase cloned from Saccharophagus degradans 2-40 (2012), Appl. Microbiol. Biotechnol., 93, 2233-2239.
[Lee 2012] Lee, S.I.; Choi, S.H.; Lee, E.Y.; Kim, H.S. Molecular cloning, purification, and characterization of a novel polyMG-specific alginate lyase responsible for alginate MG block degradation in Stenotrophomas maltophilia KJ-2 (2012), Appl. Microbiol. Biotechnol., 95, 1643-1653.
[Farrell 2012] Farrell, E.K.; Tipton, P.A. Functional characterization of AlgL, an alginate lyase from Pseudomonas aeruginosa (2012), Biochemistry, 51, 10259-10266.
[Kim 2012b] Kim, H.T.; Ko, H.J.; Kim, N.; Kim, D.; Lee, D.; Choi, I.G.; Woo, H.C.; Kim, M.D.; Kim, K.H. Characterization of a recombinant endo-type alginate lyase (Alg7D) from Saccharophagus degradans (2012), Biotechnol. Lett., 34, 1087-1092.
[Wang 2013] Wang, Y.; Guo, E.W.; Yu, W.G.; Han, F. Purification and characterization of a new alginate lyase from a marine bacterium Vibrio sp. (2013), Biotechnol. Lett., 35, 703-708.
[Dou 2013] Dou, W.; Wei, D.; Li, H.; Li, H.; Rahman, M.M.; Shi, J.; Xu, Z.; Ma, Y. Purification and characterisation of a bifunctional alginate lyase from novel Isoptericola halotolerans CGMCC 5336 (2013), Carbohydr. Polym., 98, 1476-1482.
[SilChenko 2013] SilChenko, A.; Kusaikin, M.; Zakharenko, A.; Zvyagintseva, T. Isolation from the marine mollusk Lambis sp. and catalytic properties of an alginate lyase with rare substrate specificity (2013), Chem. Nat. Compd., 49, 215-218.
[Thomas 2013] Thomas, F.; Lundqvist, L.C.; Jam, M.; Jeudy, A.; Barbeyron, T.; Sandstroem, C.; Michel, G.; Czjzek, M. Comparative characterization of two marine alginate lyases from Zobellia galactanivorans reveals distinct modes of action and exquisite adaptation to their natural substrate (2013), J. Biol. Chem., 288, 23021-23037.
[Park 2014] Park, D.; Jagtap, S.; Nair, S.K. Structure of a PL17 family alginate lyase demonstrates functional similarities among exotype depolymerases (2014), J. Biol. Chem., 289, 8645-8655.
[Huang 2013] Huang, L.; Zhou, J.; Li, X.; Peng, Q.; Lu, H.; Du, Y. Characterization of a new alginate lyase from newly isolated Flavobacterium sp. S20 (2013), J. Ind. Microbiol. Biotechnol., 40, 113-122.
[Sakatoku 2013] Sakatoku, A.; Tanaka, D.; Nakamura, S. Purification and characterization of an alkaliphilic alginate lyase AlgMytC from Saccharophagus sp. Myt-1 (2013), J. Microbiol. Biotechnol., 23, 872-877.
[Ravanal 2017] Ravanal, M.; Sharma, S.; Gimpel, J.; Reveco-Urzua, F.; Overland, M.; Horn, S.; Lienqueo, M. The role of alginate lyases in the enzymatic saccharification of brown macroalgae, Macrocystis pyrifera and Saccharina latissima (2017), Algal Res., 26, 287-293 .
[Badur 2015] Badur, A.H.; Jagtap, S.S.; Yalamanchili, G.; Lee, J.K.; Zhao, H.; Rao, C.V. Alginate lyases from alginate-degrading Vibrio splendidus 12B01 are endolytic (2015), Appl. Environ. Microbiol., 81, 1865-1873 .
[Han 2016] Han, W.; Gu, J.; Cheng, Y.; Liu, H.; Li, Y.; Li, F. Novel alginate lyase (Aly5) from a polysaccharide-degrading marine bacterium, Flammeovirga sp. strain MY04 effects of module truncation on biochemical characteristics, alginate degradation patterns, and oligosaccharide-yielding properties (2016), Appl. Environ. Microbiol., 82, 364-374 .
[Cheng 2017] Cheng, Y.; Wang, D.; Gu, J.; Li, J.; Liu, H.; Li, F.; Han, W. Biochemical characteristics and variable alginate-degrading modes of a novel bifunctional endolytic alginate lyase (2017), Appl. Environ. Microbiol., 83, e01608 .
[Yagi 2016] Yagi, H.; Fujise, A.; Itabashi, N.; Ohshiro, T. Purification and characterization of a novel alginate lyase from the marine bacterium Cobetia sp. NAP1 isolated from brown algae (2016), Biosci. Biotechnol. Biochem., 80, 2338-2346 .
[Yu 2018] Yu, Z.; Zhu, B.; Wang, W.; Tan, H.; Yin, H. Characterization of a new oligoalginate lyase from marine bacterium Vibrio sp. (2018), Int. J. Biol. Macromol., 112, 937-942 .
[Zhu 2018a] Zhu, B.; Ni, F.; Ning, L.; Sun, Y.; Yao, Z. Cloning and characterization of a new pH-stable alginate lyase with high salt tolerance from marine Vibrio sp. NJ-04 (2018), Int. J. Biol. Macromol., 115, 1063-1070 .
[Zhu 2015] Zhu, B.; Tan, H.; Qin, Y.; Xu, Q.; Du, Y.; Yin, H. Characterization of a new endo-type alginate lyase from Vibrio sp. W13 (2015), Int. J. Biol. Macromol., 75, 330-337 .
[Zhu 2018b] Zhu, B.; Ning, L.; Jiang, Y.; Ge, L. Biochemical characterization and degradation pattern of a novel endo-type bifunctional alginate lyase AlyA from marine bacterium Isoptericola halotolerans (2018), Mar. Drugs, 16, 258 .
[Zhu 2016] Zhu, Y.; Wu, L.; Chen, Y.; Ni, H.; Xiao, A.; Cai, H. Characterization of an extracellular biofunctional alginate lyase from marine Microbulbifer sp. ALW1 and antioxidant activity of enzymatic hydrolysates (2016), Microbiol. Res., 182, 49-58 .
[Pei 2019] Pei, X.; Chang, Y.; Shen, J. Cloning, expression and characterization of an endo-acting bifunctional alginate lyase of marine bacterium Wenyingzhuangia fucanilytica (2019), Protein Expr. Purif., 154, 44-51 .
[Manns 2016] Manns, D.; Nyffenegger, C.; Saake, B.; Meyer, A. Impact of different alginate lyases on combined cellulase-lyase saccharification of brown seaweed (2016), RSC Adv., 6, 45392-45401 .
[Sim 2017] Sim, P.; Furusawa, G.; Teh, A. Functional and structural studies of a multidomain alginate lyase from Persicobacter sp. CCB-QB2 (2017), Sci. Rep., 7, 13656 .
[Zhu 2019] Zhu, B.; Ni, F.; Sun, Y.; Ning, L.; Yao, Z. Elucidation of degrading pattern and substrate recognition of a novel bifunctional alginate lyase from Flammeovirga sp. NJ-04 and its use for preparation alginate oligosaccharides (2019), Biotechnol. Biofuels, 12, 13.